Organism: Treponema pallidum (strain DSM 117211 / Nichols)

Member: Transketolase, gene tkt (TP_0560), UniProt O83571, EC 2.2.1.1
  D-sedoheptulose 7-phosphate + D-glyceraldehyde 3-phosphate = aldehydo-D-ribose 5-phosphate + D-xylulose 5-phosphate [RHEA:10508]
  Cofactors: Mg(2+), Ca(2+), Mn(2+), Co(2+), thiamine diphosphate
  Evidence for the pathway: curator inference

Sub-pathway: D-ribose 5-phosphate from D-ribulose 5-phosphate (non-oxidative stage)
Step 1 of 1: Ribose-5-phosphate isomerase A, gene rpiA (TP_0616), UniProt O83625, EC 5.3.1.6
  aldehydo-D-ribose 5-phosphate = D-ribulose 5-phosphate [RHEA:14657]
  Function: Catalyzes the reversible conversion of ribose-5-phosphate to ribulose 5-phosphate.
  Evidence for the pathway: by sequence model

Sub-pathway: D-ribulose 5-phosphate from D-glucose 6-phosphate (oxidative stage)
Step 1 of 3: Glucose-6-phosphate 1-dehydrogenase, gene zwf (TP_0478), UniProt O83491, EC 1.1.1.49
  D-glucose 6-phosphate + NADP(+) = 6-phospho-D-glucono-1,5-lactone + NADPH + H(+) [RHEA:15841]
  Evidence for the pathway: by sequence model
Step 2 of 3: 6-phosphogluconolactonase, gene pgl (TP_0477), UniProt O83490, EC 3.1.1.31
  6-phospho-D-glucono-1,5-lactone + H2O = 6-phospho-D-gluconate + H(+) [RHEA:12556]
Step 3 of 3: 6-phosphogluconate dehydrogenase, decarboxylating, gene gnd (TP_0331), UniProt O83351, EC 1.1.1.44
  6-phospho-D-gluconate + NADP(+) = D-ribulose 5-phosphate + CO2 + NADPH [RHEA:10116]

Pathway: pentose phosphate pathway (carbohydrate degradation) in Treponema pallidum (strain DSM 117211 / Nichols).
